Reaction: 2 H+ + H2O2 + 2 Hexacyanoferrate(II) <-> 2 H2O + 2 Hexacyanoferrate(III) (SABIO-RK)
MetaNetX Reaction: MNXR129742

Phanerochaete chrysosporium: manganese peroxidase (EC 1.11.1.13).
  - Hexacyanoferrate(II) + H+ + H2O2 => Hexacyanoferrate(III) + H2O; recombinant; kcat/Km(Hexacyanoferrate(II)) 1800 M^-1 s^-1, kcat 38 s^-1, Km(Hexacyanoferrate(II)) 0.021 M, concentration(H2O2) 0.0002 M, concentration(unknown compound) 0.0005 mg/ml, concentration(Hexacyanoferrate(II)) 0.001 to 0.015 M